sotorasib
Mus musculus, Comparative Toxicogenomics Database, MeSH C000706028

Sotorasib results in increased expression of mRNA:
- Cxcl10, Cxcl11 (PMID 31666701)

Effects on cell and tissue processes:
- sotorasib results in increased dendritic cell migration, in Colon, Cell Line, Tumor (PMID 31666701)
- sotorasib results in increased leukocyte migration involved in immune response, in Colon, Cell Line, Tumor (PMID 31666701)
- sotorasib results in increased macrophage migration, in Colon, Cell Line, Tumor (PMID 31666701)
